L-serine biosynthesis in Baumannia cicadellinicola subsp. Homalodisca coagulata

Class: Amino-acid biosynthesis

Sub-pathway: L-serine from 3-phospho-D-glycerate
Step 2 of 3: Phosphoserine aminotransferase, gene serC (BCI_0252), UniProt Q1LTL2, EC 2.6.1.52
  O-phospho-L-serine + 2-oxoglutarate = 3-phosphooxypyruvate + L-glutamate [RHEA:14329]
  4-(phosphooxy)-L-threonine + 2-oxoglutarate = (R)-3-hydroxy-2-oxo-4-phosphooxybutanoate + L-glutamate [RHEA:16573]
  Cofactors: pyridoxal 5'-phosphate
  Location: Cytoplasm
  Evidence for the pathway: by sequence model
